Pathway: L-tryptophan biosynthesis
Organism: Listeria welshimeri serovar 6b (strain ATCC 35897 / DSM 20650 / CCUG 15529 / CIP 8149 / NCTC 11857 / SLCC 5334 / V8)

Class: Amino-acid biosynthesis

Sub-pathway: L-tryptophan from chorismate
Step 2 of 5: Anthranilate phosphoribosyltransferase, gene trpD (lwe1647), UniProt A0AJ83, EC 2.4.2.18
  N-(5-phospho-beta-D-ribosyl)anthranilate + diphosphate = 5-phospho-alpha-D-ribose 1-diphosphate + anthranilate [RHEA:11768]
  Cofactors: Mg(2+)
  Evidence for the pathway: by sequence model
Step 3 of 5: N-(5'-phosphoribosyl)anthranilate isomerase, gene trpF (lwe1645), UniProt A0AJ81, EC 5.3.1.24
  N-(5-phospho-beta-D-ribosyl)anthranilate = 1-(2-carboxyphenylamino)-1-deoxy-D-ribulose 5-phosphate [RHEA:21540]
  Evidence for the pathway: by sequence model
Step 4 of 5: Indole-3-glycerol phosphate synthase, gene trpC (lwe1646), UniProt A0AJ82, EC 4.1.1.48
  1-(2-carboxyphenylamino)-1-deoxy-D-ribulose 5-phosphate + H(+) = (1S,2R)-1-C-(indol-3-yl)glycerol 3-phosphate + CO2 + H2O [RHEA:23476]
  Evidence for the pathway: by sequence model
Step 5 of 5: Tryptophan synthase alpha chain, gene trpA (lwe1643), UniProt A0AJ79, EC 4.2.1.20
  (1S,2R)-1-C-(indol-3-yl)glycerol 3-phosphate + L-serine = D-glyceraldehyde 3-phosphate + L-tryptophan + H2O [RHEA:10532]
  Function: The alpha subunit is responsible for the aldol cleavage of indoleglycerol phosphate to indole and glyceraldehyde 3-phosphate.
  Evidence for the pathway: by sequence model
Step 5 of 5: Tryptophan synthase beta chain, gene trpB (lwe1644), UniProt A0AJ80, EC 4.2.1.20
  (1S,2R)-1-C-(indol-3-yl)glycerol 3-phosphate + L-serine = D-glyceraldehyde 3-phosphate + L-tryptophan + H2O [RHEA:10532]
  Cofactors: pyridoxal 5'-phosphate
  Evidence for the pathway: by sequence model
